S-trans-1-propenyl-L-cysteine (cpd34871) in ModelSEED biochemistry

formula C6H11NO2S, charge 0, mass 161.218; SMILES C/C=C/SC[C@H]([NH3+])C(=O)[O-]; InChIKey HYGGRRPFVXHQQW-HRJJCQLASA-N

MetaCyc CPD-17436

Formed in:
- H2O + gamma-glutamyl cysteine peptide <=> L-Glutamate + S-trans-1-propenyl-L-cysteine (rxn41440, EC 3.4.11.7)
Consumed in:
- H2O + O2 + S-trans-1-propenyl-L-cysteine <=> H2O2 + PRENSCO (rxn47613)